A compound

[Properties]
- Formula: C8H10
- Exact mass: 106.0783
- Mol weight: 106.16

[Reactions]
- this compound + Oxygen + 2 Reduced ferredoxin + 2 H+ <=> 4-Methylbenzyl alcohol + 2 Oxidized ferredoxin + H2O (R05288, EC 1.14.15.26)

[Pathways]
- Xylene degradation (map00622)
- Metabolic pathways (map01100)
- Microbial metabolism in diverse environments (map01120)
- Degradation of aromatic compounds (map01220)

[Modules]
- Xylene degradation, xylene => methylbenzoate (M00537)

This compound is p-Xylene.
KEGG compound C06756
Also called: 1,4-Dimethylbenzene; p-Methyltoluene

[Cross-references]
- CAS: 106-42-3
- PubChem: 8977
- ChEBI: 27417
- PDB-CCD: PXY[PDBj]
- J-GLOBAL: J3.609I
